The Nickel/cobalt Transporter (NicO) Family (TC 2.A.113)
========================================================

Transporter Classification Database family. Class 2: Electrochemical Potential-driven Transporters; subclass 2.A: Porters (uniporters, symporters, antiporters). Superfamily: LysE Superfamily. 17 transport systems.

2.A.113.1.1  Ni2+/Co2+ exporter, RcnA/RcnB (Rodrigue et al., 2005; Iwig et al., 2006). RcnB, a small 1 or 2 TMS protein of the DUF3315 or PF11776 family, regulates the activity of RcnA.
Example: RcnAB of E. coli RcnA (P76425) RcnB (P64534) [Bacteria]
Substrates: cobalt(2+), nickel(2+)
Proteins: rcnB (P64534) - Nickel/cobalt homeostasis protein RcnB - Escherichia coli (strain K12) - 1 TMS; rcnA (P76425) - Nickel/cobalt efflux system RcnA - Escherichia coli (strain K12) - 6 TMS - Cell inner membrane / Multi-pass membrane protein
PMIDs: 9097040, 9278503, 16738553, 15805538, 15919996, 16956381, 17120142
Pfam: PF03824

2.A.113.1.2  Ni2+ resistance protein, like NcrC
Example: NcrC homologue of Enterobacter cloaecae (D5CKG5) [Bacteria]
Substrates: nickel(2+)
Protein: D5CKG5 - Nickel-resistant membrane protein-like protein NcrC - Enterobacter cloacae subsp. cloacae (strain ATCC 13047 / DSM 30054 / NBRC 13535 / NCDC 279-56) - 6 TMS
PMIDs: 20207761
Pfam: PF03824

2.A.113.1.3  RcnA homologueBacteriaRcnA homologue of Ralstonia solanacearum (CAD17703)
Substrates: cobalt(2+), nickel(2+)
Protein: Q8XSC6 - RcnA - Ralstonia solanacearum (Pseudomonas solanacearum) - 6 TMS - Cell inner membrane / Multi-pass membrane protein
PMIDs: 11823852
Pfam: PF03824

2.A.113.1.4  Urease accessory protein, UreHArchaeaUreH of Methanocaldococcus jannaschii (Q58492)
Protein: MJ1092 (Q58492) - Putative nickel/cobalt efflux system MJ1092 - Methanocaldococcus jannaschii (strain ATCC 43067 / DSM 2661 / JAL-1 / JCM 10045 / NBRC 100440) (Methanococcus jannaschii) - 6 TMS - Cell membrane / Multi-pass membrane protein
PMIDs: 8688087
Pfam: PF03824

2.A.113.1.5  NiCoT homologue of 6 TMSs with two putative 3 TMS repeats corresponding to TMSs 2-4 and 6-8 in the 8 TMS homologues (B Tsu and DC Yee, unpublished)
Example: NiCoT homologue of Solibacter usitatus [Acidobacteria]
Substrates: cobalt(2+), nickel(2+)
Protein: Q025X6 - High-affinity nickel-transporter - Solibacter usitatus (strain Ellin6076) - 6 TMS

2.A.113.1.6  NicO homologue of 6 TMSs with TMSs 1-3 corresponding to TMSs 2-4 in the 8 TMS homologues, and TMSs 6-8 corresponding to TMSs 6-8 in the 8 TMS homologues (B Tsu and DC Yee, unpublished).
Example: NicO homologue of Rhodopirellula baltica [Planctomycetes]
Substrates: cobalt(2+), nickel(2+)
Protein: Q7UHP3 - Putative uncharacterized protein - Rhodopirellula baltica (strain SH1) - 6 TMS

2.A.113.1.7  Putative high affinity Ni2+ transporter of 320 aas and 7 TMSs in a 1 3 3 arrangement.
Example: Nickel transporter of Starkeya novella [Proteobacteria]
Substrates: nickel(2+)
Protein: D7A5Z9 - High-affinity nickel-transporter - Starkeya novella (strain ATCC 8093 / DSM 506 / CCM 1077 / IAM 12100 / NBRC 12443 / NCIB 9113) - 7 TMS

2.A.113.1.8  Uncharacterized protein of 244 aas and 6 TMSs.
Example: UP of Fusobacterium nucleatum [Fusobacteria]
Protein: Q8REI7 - Hypothetical membrane-spanning protein - Fusobacterium nucleatum subsp. nucleatum (strain ATCC 25586 / CIP 101130 / JCM 8532 / LMG 13131) - 6 TMS

2.A.113.1.9  Uncharacterized protein of 232 aas and 6 TMSs
Example: UP of Oligotropha carboxidovorans [Proteobacteria]
Protein: F8C138 - Putative uncharacterized protein - Oligotropha carboxidovorans (strain ATCC 49405 / DSM 1227 / OM5) - 6 TMS

2.A.113.1.10  Nickel/Cobalt uptake porter, NcrC of 231 aas (Marrero et al. 2007). This sequence is proably a partial sequence lacking the C-terminal 3-TMS domain as exists in it's closest homologues such as 2.A.113.1.2.
Example: NcrC of Serratia marcescens [Proteobacteria]
Substrates: cobalt(2+), nickel(2+)
Protein: Q1KLR0 - NcrC - Serratia marcescens - 3 TMS

2.A.113.1.11  NicO homologue of 236 aas and 6 TMSs.
Example: NicO homologue of Geobacillus thermoleovorans [Firmicutes]
Substrates: cobalt(2+), nickel(2+)
Protein: G8N7A2 - High-affinity nickel-transporter - Geobacillus thermoleovorans CCB_US3_UF5 - 6 TMS

2.A.113.1.12  NicO homologue of 218 aas and 6 TMSs.
Example: NicO of Haloferax mediterrainei [Euryarchaea]
Substrates: cobalt(2+), nickel(2+)
Protein: I3R8F6 - High-affinity nickel-transporter protein - Haloferax mediterranei (strain ATCC 33500 / DSM 1411 / JCM 8866 / NBRC 14739 / NCIMB 2177 / R-4) - 5 TMS

2.A.113.1.13  NicO homologue of 284 aas and 6 TMSs.
Example: NicO of Sphaerobacter thermophilus [Chloroflexi]
Substrates: cobalt(2+), nickel(2+)
Protein: D1C4T4 - Uncharacterized protein - Sphaerobacter thermophilus (strain DSM 20745 / S 6022) - 6 TMS

2.A.113.1.14  Putative high affinity nickel transporter
Example: Putative Ni2+ transporter of Treponema denticola [Spirochaetes]
Substrates: nickel(2+)
Protein: TDE_RS00580 (Q73RH2) - Membrane protein, putative - Treponema denticola (strain ATCC 35405 / CIP 103919 / DSM 14222) - 7 TMS

2.A.113.2.1  High affinity Nickel transporter of 556 aas and 8 or 9 TMSs in a 1 + 4 +3 or 4 TMS arrangement. TMS 1 is N-terminal. distant from the others. Then there are 4 TMSs followed by a hydrophilic regiion with one peak of very weak hydrophobicity. This is followed by 3 clear TMSs.
Example: NicO family member of Streptomyces griseus [Actinobacteria]
Substrates: nickel(2+)
Protein: G0Q1C5 - High-affinity nickel-transporter - Streptomyces griseus XylebKG-1 - 8 TMS

2.A.113.2.2  Putative Nickel transporter of 597 aas and 7 TMSs in a 1 (N-terminal) + 3 + 3 arrangement.
Example: NicO family member in Streptomyces ipomoeae [Actinobacteria]
Substrates: nickel(2+)
Protein: L1KY89 - Transporter, Ni2+-Co2+ transporter (NiCoT) family protein - Streptomyces ipomoeae 91-03 - 6 TMS

2.A.113.2.3  Uncharacterized protein of 488 aas and 7 TMSs in a clear 1 + 3 + 3 arrangement.
Example: UP of Nostoc punctiforme [Cyanobacteria]
Protein: B2JAZ6 - High-affinity nickel-transporter - Nostoc punctiforme (strain ATCC 29133 / PCC 73102) - 7 TMS